MNXR131823: amino acid--[acyl-carrier-protein] ligase

Reaction: diphosphate + Glycyl-[acyl-carrier protein] + AMP = glycine + ATP + acyl carrier protein
Not balanced or not checked.
Compounds:
- diphosphate (MNXM11; chebi:33019), HO7P2, charge -3, SMILES [H]OP(=O)([O-])OP(=O)([O-])[O-]
- Glycyl-[acyl-carrier protein] (MNXM167860; sabiorkM:28518)
- AMP (MNXM728294; chebi:456215), C10H12N5O7P, charge -2, SMILES NC1=NC=NC2=C1N=CN2[C@@H]1O[C@H](COP(=O)([O-])[O-])[C@@H](O)[C@H]1O
- glycine (MNXM29; chebi:57305), C2H5NO2, charge 0, SMILES [NH3+]CC(=O)[O-]
- ATP (MNXM3; chebi:30616), C10H12N5O13P3, charge -4, SMILES NC1=NC=NC2=C1N=CN2[C@@H]1O[C@H](COP(=O)([O-])OP(=O)([O-])OP(=O)([O-])[O-])[C@@H](O)[C@H]1O
- acyl carrier protein (named as in the source reaction)
EC numbers: 6.2.1.n2 (amino acid--[acyl-carrier-protein] ligase)

The same reaction in each source database:
- SABIO-RK 13186: ATP + Glycine + Holo-[acyl-carrier protein] = Diphosphate + AMP + Glycyl-[acyl-carrier protein]
